Ortholog: mannosyl-3-phosphoglycerate phosphatase
KEGG ortholog K07026
EC: 3.1.3.70

[Reactions catalysed]
* 2-(alpha-D-Mannosyl)-3-phosphoglycerate + H2O <=> 2-O-(alpha-D-Mannosyl)-D-glycerate + Orthophosphate (R05790)

[Pathways]
* Fructose and mannose metabolism (map00051)
* Metabolic pathways (map01100)

[Functional classification]
* Enzymes > 3. Hydrolases > 3.1  Acting on ester bonds > 3.1.3  Phosphoric-monoester hydrolases > 3.1.3.70  mannosyl-3-phosphoglycerate phosphatase

[Genes in model organisms]
* Escherichia coli K-12 MG1655: yedP

[Cross-references]
* COG: COG3769
* GO: 0050531

[References]
* Akutsu J et al. Characterization of a thermostable enzyme with phosphomannomutase/phosphoglucomutase activities from the hyperthermophilic archaeon Pyrococcus horikoshii OT3. J Biochem 138:159-66 (2005) doi:10.1093/jb/mvi115
* Costa J et al. Characterization of the biosynthetic pathway of glucosylglycerate in the archaeon Methanococcoides burtonii. J Bacteriol 188:1022-30 (2006) PMID:16428406 [EC:3.1.3.85]
